DNA-binding protein RFX7
KEGG ortholog K09175
Symbol: RFX7

[Diseases]
  Autosomal dominant intellectual developmental disorder (H00773)

[Functional classification]
  KEGG Orthology (KO) > Brite Hierarchies > Protein families: genetic information processing > Transcription factors
  Transcription factors > Eukaryotic type > Other basic domains > RF-X

[Genes in model organisms]
  Homo sapiens (human): RFX7
  Mus musculus (house mouse): Rfx7
  Drosophila melanogaster (fruit fly): CG9727
  Saccharomyces cerevisiae (budding yeast): RFX1
  Rattus norvegicus (rat): Rfx7
  Danio rerio (zebrafish): rfx7b, rfx7a

[References]
  Aftab S et al. Identification and characterization of novel human tissue-specific RFX transcription factors. BMC Evol Biol 8:226 (2008) doi:10.1186/1471-2148-8-226
